Innate immune evasion strategies of influenza viruses
Innate immune evasion strategies of influenza viruses. Benjamin G Hale, et al. Future Microbiol. ;5:23. PMC2820251, F1

(A–E) Critical checkpoints. (A) Virus replication produces triphosphorylated vRNA and potentially dsRNA byproducts that are pathogen-associated molecular patterns recognized by cytoplasmic RIG-I. (B) NS1 regulates the activation of RIG-I by binding to and sequestering dsRNA and/or by interaction with RIG-I. Formation of viral RNP complexes may also contribute to ‘hiding’ pathogen-associated molecular patterns from RIG-I. (C) Binding of NS1 to TRIM25 prevents essential ubiquitination of RIG-I. (D) Cap-snatching activity of the viral polymerase complex may reduce the pool of host antiviral mRNAs available for nuclear export and translation. The NS1 protein also directly inhibits global cellular pre-mRNA processing by binding to host CPSF30. (E) NS1 binds to components of the nuclear pore complex and inhibits nuclear export of cellular mRNA.CPSF30: 30-kDa cleavage and polyadenylation specificity factor; IRF: Interferon regulatory factor; MAVS: Mitochondrial antiviral signaling adaptor; NEMO: NF-κB essential modulator; NS1: Nonstructural protein 1; PPP: Triphosphate; RIG: Retinoic acid-inducible gene; RIP: Receptor-interacting protein; RNP: Ribonucleoprotein; TANK: TRAF family member-associated NF-κB activator; TRAF: TNF-receptor-associated factor; TRIM: Tripartite motif; Ub: Ubiquitin.

Candidate Homo sapiens genes, from OCR of the figure and alias matching: MAVS, TRAF6, TRIM25, TBK1, TRAF3, TANK, IRF3
Candidate Mus musculus genes, from OCR of the figure and alias matching: Mavs, Traf6, Trim25, Tbk1, Traf3, Tank
